EVPL: innate immunity interactions
Curated in InnateDB. Organism: Homo sapiens.

- DLX3 interacts with EVPL (physical association; EVPL dna). chromatin immunoprecipitation assay, epidermal cell, foreskin keratinocyte cell line, PMID 28186503
- ZSCAN20 interacts with EVPL (physical association). anti tag coimmunoprecipitation, epithelial cell, embryonic kidney cell line, PMID 26186194